ZNF17 (Homo sapiens): relations recorded in Comparative Toxicogenomics Database
Pathway Commons computed the links between genes from records about chemicals. Many just mean that two genes share a chemical or a treatment in the cited papers.

ZNF17 has its expression controlled by INS [PMID 28628672].
ZNF17 has its state changed by AQP7 [PMID 11972053, 32406909]; AQP9 [PMID 11972053, 19341753, 32406909]; AS3MT [PMID 28537708, 32406909]; CTSL [PMID 23968587, 32406909]; GSTO1 [PMID 16930657, 32406909]; PNP [PMID 12928150, 19248796, 32406909]; SLCO1B1 [PMID 16479312, 32406909].
ZNF17 is affected by 3-isobutyl-1-methyl-7H-xanthine [PMID 28628672]; 4,4'-sulfonyldiphenol [PMID 28628672]; CGP 52608 [PMID 28238834]; N(alpha)-methyl-L-tryptophan [PMID 31054353]; arsenite(3-) [PMID 32406909]; atrazine [PMID 22378314]; bisphenol A [PMID 27685785, 28628672]; dexamethasone [PMID 28628672]; indometacin [PMID 28628672]; iron dichloride [PMID 35984750]; ozone [PMID 35430440]; urethane [PMID 28818685].
ZNF17 is in a complex with G3BP1; RORA.